A KEGG ortholog group

The ortholog described above: translocating chain-associated membrane protein 2
KEGG ortholog K26402
Symbol: TRAM2

Genes in model organisms:
- Homo sapiens (human): TRAM2
